3-hydroxyisobutyrate dehydrogenase, mitochondrial (gene HIBADH, UniProt Q2HJD7, BMDBP00550)

Organism: Bos taurus
Type: enzyme
EC: 1.1.1.31
General function: Lipid transport and metabolism

Pathways
Amino-acid degradation; L-valine degradation; Valine, Leucine, and Isoleucine Degradation (SMP0087234)

Associated metabolites
(S)-3-Hydroxyisobutyric acid; NAD; NADH